MNXR142537: cytochrome-c peroxidase

Reaction: 2 H(+) (MNXM1) [side 1] + 2 Cytochrome c2 (MNXM731962) [side 1] + H2O2 (MNXM732620) [side 2] = 2 Cytochrome c3 (MNXM731953) [side 1] + 2 H2O (WATER) [side 2]
Mass and charge balanced. Transport between compartments.
Compounds:
- H(+) (MNXM1; mnx:PROTON), H, charge 1, SMILES [H+]
- Cytochrome c2 (MNXM731962; seedM:cpd00110), C42H42FeN8O8S2*4, charge -2, SMILES [*]NC(=O)[C@H](CSC(C)C1=C(C)C2=N/C1=C\C1=C(C)C(CCC(=O)[O-])=C3/C=C4\N=C(/C=C5/C(C)=C(C(C)SC[C@H](NC([*])=O)C(=O)N[*])/C(=C/2)N5[Fe]N13)C(C)=C4CCC(=O)[O-])NC([*])=O
- H2O2 (MNXM732620; chebi:16240), H2O2, charge 0, SMILES [H]OO[H]
- Cytochrome c3 (MNXM731953; seedM:cpd00109), C42H42FeN8O8S2*4, charge -1, SMILES [*]NC(=O)[C@H](CSC(C)C1=C(C)C2=N/C1=C\C1=C(C)C(CCC(=O)[O-])=C3/C=C4\N=C(/C=C5/C(C)=C(C(C)SC[C@H](NC([*])=O)C(=O)N[*])/C(=C/2)N5[Fe+]N13)C(C)=C4CCC(=O)[O-])NC([*])=O
- H2O (WATER; mnx:WATER), H2O, charge 0, SMILES [H]O[H]
EC numbers: 1.11.1.5 (cytochrome-c peroxidase)

The same reaction in each source database:
- ModelSEED rxn13687 (cytochrome-c peroxidase; CYCPOe): H2O2 [inside] + 2 H+ [inside] + 2 Cytochrome c2+ [outside] = 2 H2O [inside] + 2 Cytochrome c3+ [outside]
